Pathway figure: Phytochemical intervention in oxidative stress-induced apoptosis
Paper: Unveiling the multifaceted potential of Artemisia: Cutting-edge insights into nutritional benefits and emerging therapeutic applications. Samy Selim, et al. J Pharm Anal. 2026 May;16(5). PMC13199817, F7
Automatic matches of the figure's words to Homo sapiens gene names (unchecked): BAX, BDNF, PTEN, MTOR

Caption: Mechanisms of phytochemical intervention in oxidative stress-induced apoptosis. Figure illustrates the major molecular pathways modulated by phytochemicals to counteract oxidative stress and inhibit programmed cell death (apoptosis) in neurodegenerative conditions. Under oxidative stress, excessive reactive oxygen species (ROS) damage the mitochondria, leading to activation of the pro-apoptotic protein B-cell lymphoma 2–associated X protein (Bax). Activated Bax permeabilizes the mitochondrial membrane, resulting in the release of cytochrome-c (Cyt-c) into the cytosol and the assembly of the apoptosome complex. This apoptosome subsequently activates caspase-9 followed by caspase-3, culminating in the execution of apoptosis. Phytochemicals exert protective effects by upregulating anti-apoptotic proteins such as B-cell lymphoma 2 (Bcl-2), which antagonize Bax activity and help stabilize mitochondrial membrane integrity. They also inhibit pro-apoptotic signaling pathways mediated by the c-Jun N-terminal kinase (JNK) and p38 mitogen-activated protein kinase (p38 MAPK) pathways, thereby blocking downstream signals that promote apoptotic cell death. Additionally, phytochemicals enhance neuronal survival mechanisms by upregulating brain-derived neurotrophic factor (BDNF), which activates tropomyosin receptor kinase B (TrkB) receptors. This activation triggers downstream signaling through the phosphatidylinositol-3-kinase/protein kinase B (PI3K/Akt) pathway and the MAPK/extracellular signal-regulated kinase (ERK)–ERK cascade, hereafter referred to as the MEK–ERK cascade. In this context, MEK denotes MAPK/ERK kinase. These pathways converge on transcription factors such as the cyclic adenosine monophosphate (cAMP) response element-binding protein (CREB), which promotes antioxidant gene expression and supports cell survival. Furthermore, the PI3K/Akt signaling axis interacts with the mechanistic target of rapamycin (mTOR) and the nuclear factor erythroid 2–related factor 2 (Nrf2) pathways, collectively enhancing cellular defenses against oxidative damage and preserving neuronal integrity. PTEN: phosphatase and tensin homolog. Reprinted from Ref. [44] with permission
